A KEGG ortholog group

[Reactions catalysed]
  N-Acetylmuramoyl-Ala + H2O <=> N-Acetylmuramate + L-Alanine (R04112)

[Functional classification]
  KEGG Orthology (KO) > Not Included in Pathway or Brite > Unclassified: metabolism > Enzymes with EC numbers
  Enzymes > 3. Hydrolases > 3.5  Acting on carbon-nitrogen bonds, other than peptide bonds > 3.5.1  In linear amides > 3.5.1.28  this ortholog

This ortholog is N-acetylmuramoyl-L-alanine amidase.
KEGG ortholog K01447
Symbol: xlyAB
EC: 3.5.1.28

[Genes in model organisms]
  Bacillus subtilis subsp. subtilis 168: xlyB, xlyA, blyA, cwlH, cwlA
  Pseudomonas aeruginosa PAO1: ampDh3

[Cross-references]
  COG: COG5632
  GO: 0008745

[References]
  Longchamp PF et al. Lytic enzymes associated with defective prophages of Bacillus subtilis: sequencing and characterization of the region comprising the N-acetylmuramoyl-L-alanine amidase gene of prophage PBSX. Microbiology 140 ( Pt 8):1855-67 (1994) PMID:7921239
